Left side:
- glycochenodeoxycholate: CHEBI:36252; formula C26H42NO5, charge -1; SMILES C[C@H](CCC(=O)NCC(=O)[O-])[C@H]1CC[C@H]2[C@@H]3[C@H](O)C[C@@H]4C[C@H](O)CC[C@]4(C)[C@H]3CC[C@]12C
- NAD(+) [NAD(1−)]: CHEBI:57540; formula C21H26N7O14P2, charge -1; SMILES NC(=O)c1ccc[n+]([C@@H]2O[C@H](COP(=O)([O-])OP(=O)([O-])OC[C@H]3O[C@@H](n4cnc5c(N)ncnc54)[C@H](O)[C@@H]3O)[C@@H](O)[C@H]2O)c1
Right side:
- 7-oxoglycolithocholate: CHEBI:137818; formula C26H40NO5, charge -1; SMILES C[C@H](CCC(=O)NCC(=O)[O-])[C@H]1CC[C@H]2[C@@H]3C(=O)C[C@@H]4C[C@H](O)CC[C@]4(C)[C@H]3CC[C@]12C
- NADH [NADH(2−)]: CHEBI:57945; formula C21H27N7O14P2, charge -2; SMILES NC(=O)C1=CN([C@@H]2O[C@H](COP(=O)([O-])OP(=O)([O-])OC[C@H]3O[C@@H](n4cnc5c(N)ncnc54)[C@H](O)[C@@H]3O)[C@@H](O)[C@H]2O)C=CC1
- H(+) [hydron]: CHEBI:15378; formula H, charge 1; SMILES [H+]
Reaction SMILES (left to right): [H][C@@]12C[C@H](O)CC[C@]1(C)[C@@]1([H])CC[C@@]3(C)[C@@]([H])(CC[C@]3([H])[C@H](C)CCC(=O)NCC(=O)[O-])[C@]1([H])[C@H](O)C2.NC(=O)C1=CC=C[N+]([C@@H]2O[C@H](COP(=O)([O-])OP(=O)([O-])OC[C@H]3O[C@@H](N4C=NC5=C4N=CN=C5N)[C@H](O)[C@@H]3O)[C@@H](O)[C@H]2O)=C1>>[H][C@]12CC(=O)[C@]3([H])[C@]([H])(CC[C@@]4(C)[C@@]3([H])CC[C@]4([H])[C@H](C)CCC(=O)NCC(=O)[O-])[C@@]1(C)CC[C@@H](O)C2.NC(=O)C1=CN([C@@H]2O[C@H](COP(=O)([O-])OP(=O)([O-])OC[C@H]3O[C@@H](N4C=NC5=C4N=CN=C5N)[C@H](O)[C@@H]3O)[C@@H](O)[C@H]2O)C=CC1.[H+]
Status: approved, chemically balanced.

Enzymes curated in Swiss-Prot (3 proteins, 3 organisms):
- Bacteroides fragilis (strain ATCC 25285 / DSM 2151 / CCUG 4856 / JCM 11019 / LMG 10263 / NCTC 9343 / Onslow / VPI 2553 / EN-2): hdhA, 7alpha-hydroxysteroid dehydrogenase (Q5LA59; physiological direction left-to-right; experimental; PMID:14756531)
- Escherichia coli (strain K12): hdhA, 7alpha-hydroxysteroid dehydrogenase (P0AET8; physiological direction left-to-right; experimental; PMID:8672472)
- Escherichia coli O157:H7: hdhA, 7alpha-hydroxysteroid dehydrogenase (P0AET9; physiological direction left-to-right; by similarity)

Literature: PMID:14756531, PMID:8672472, PMID:9722677

These participants make up RHEA:53844: glycochenodeoxycholate + NAD(+) = 7-oxoglycolithocholate + NADH + H(+)
